Organism: Burkholderia pseudomallei (strain 1106a)

Sub-pathway: L-homocysteine from S-adenosyl-L-homocysteine
Step 1 of 1: Adenosylhomocysteinase, gene ahcY (BURPS1106A_3919), UniProt A3P0L8, EC 3.13.2.1
  S-adenosyl-L-homocysteine + H2O = L-homocysteine + adenosine [RHEA:21708]
  Cofactors: NAD(+)
  Location: Cytoplasm
  Function: May play a key role in the regulation of the intracellular concentration of adenosylhomocysteine.
  Evidence for the pathway: by sequence model

Pathway: L-homocysteine biosynthesis (amino-acid biosynthesis) in Burkholderia pseudomallei (strain 1106a).
